Possible Homo sapiens genes, matched automatically to the figure's text: CDH1, CTNNB1, VDR
Possible Mus musculus genes, matched automatically to the figure's text: Cdh1, Ctnnb1, Vdr

Caption: 1α, 25-dihydroxyvitamin D3 promotes the translocation of β-catenin from the nucleus to the plasma membrane, and competes with T-cell transcription factor 4 (TCF4) for β-catenin binding. This results in the inhibition of the Wnt-β-catenin-TCF4 signaling pathway and a reduction in the expression of transcription factors (Snail and MMP-9) and synergy with ICG-001. MMP9: Matrix metalloproteinase 9; TGF-β1: Transforming growth factor β1.
Paper: 1α, 25-dihydroxyvitamin D3 inhibits transforming growth factor β1-induced epithelial-mesenchymal transition via β-catenin pathway. Xin-Rong Xiong, et al. Chin Med J (Engl). 2020 Jun 5;133(11):1298-1303. PMC7289296, F4
Pathway figure: 1A, 25-dihydroxyvitamin D3 promotes the translocation of Beta-catenin from the nucleus to the plasma membrane, and competes with T-cell transcription factor 4 (TCF4) for Beta-catenin binding
